varespladib methyl
Crotalus atrox, Comparative Toxicogenomics Database, MeSH C545088

Effects on cell and tissue processes:
- varespladib methyl results in decreased phospholipase A2 activity (PMID 27571102)
